Betaine biosynthesis via choline pathway in Vibrio vulnificus (strain CMCP6)

Class: Amine and polyamine biosynthesis

Regulator: HTH-type transcriptional regulator BetI, gene betI (VV2_1686), UniProt Q8D3K4
  Function: Repressor involved in the biosynthesis of the osmoprotectant glycine betaine. It represses transcription of the choline transporter BetT and the genes of BetAB involved in the synthesis of glycine betaine (By similarity).

Sub-pathway: betaine aldehyde from choline (cytochrome c reductase route)
Step 1 of 1: Oxygen-dependent choline dehydrogenase, gene betA (VV2_1688), UniProt Q8D3K2, EC 1.1.99.1, 1.2.1.8
  choline + A = betaine aldehyde + AH2 [RHEA:17433]
  betaine aldehyde + NAD(+) + H2O = glycine betaine + NADH + 2 H(+) [RHEA:15305]
  Cofactors: FAD
  Function: Involved in the biosynthesis of the osmoprotectant glycine betaine. Catalyzes the oxidation of choline to betaine aldehyde and betaine aldehyde to glycine betaine at the same rate.
  Evidence for the pathway: by sequence model

Sub-pathway: betaine from betaine aldehyde
Step 1 of 1: Betaine aldehyde dehydrogenase, gene betB (VV2_1687), UniProt Q8D3K3, EC 1.2.1.8
  betaine aldehyde + NAD(+) + H2O => glycine betaine + NADH + 2 H(+) [RHEA:15305]
  Cofactors: K(+)
  Function: Involved in the biosynthesis of the osmoprotectant glycine betaine. Catalyzes the irreversible oxidation of betaine aldehyde to the corresponding acid.
  Evidence for the pathway: by sequence model
